Pathway: molybdopterin biosynthesis
Organism: Escherichia coli O139:H28 (strain E24377A / ETEC)

Class: Cofactor biosynthesis

Member: GTP 3',8-cyclase, gene moaA (EcE24377A_0844), UniProt A7ZJJ0, EC 4.1.99.22
  GTP + AH2 + S-adenosyl-L-methionine = (8S)-3',8-cyclo-7,8-dihydroguanosine 5'-triphosphate + 5'-deoxyadenosine + L-methionine + A + H(+) [RHEA:49576]
  Cofactors: [4Fe-4S] cluster
  Function: Catalyzes the cyclization of GTP to (8S)-3',8-cyclo-7,8-dihydroguanosine 5'-triphosphate.
  Evidence for the pathway: by sequence model
Member: Cyclic pyranopterin monophosphate synthase, gene moaC (EcE24377A_0846), UniProt A7ZJJ2, EC 4.6.1.17
  (8S)-3',8-cyclo-7,8-dihydroguanosine 5'-triphosphate = cyclic pyranopterin phosphate + diphosphate [RHEA:49580]
  Evidence for the pathway: by sequence model
